PathWhiz transport with no transporter recorded (Caenorhabditis elegans)

PE(i-17:0/18:3(9Z,12Z,15Z)): Endoplasmic Reticulum Membrane <=> Mitochondrial Inner Membrane
PS(i-17:0/20:0): Endoplasmic Reticulum Membrane => Mitochondrial Inner Membrane
PE(i-17:0/20:0): Endoplasmic Reticulum Membrane <=> Mitochondrial Inner Membrane
PS(i-17:0/20:3(5Z,8Z,11Z)): Endoplasmic Reticulum Membrane => Mitochondrial Inner Membrane
PE(i-17:0/20:3(5Z,8Z,11Z)): Endoplasmic Reticulum Membrane <=> Mitochondrial Inner Membrane
PS(i-17:0/20:3(8Z,11Z,14Z)): Endoplasmic Reticulum Membrane => Mitochondrial Inner Membrane
PE(i-17:0/20:3(8Z,11Z,14Z)): Endoplasmic Reticulum Membrane <=> Mitochondrial Inner Membrane
PS(i-17:0/20:4(5Z,8Z,11Z,14Z)): Endoplasmic Reticulum Membrane => Mitochondrial Inner Membrane
PE(i-17:0/20:4(5Z,8Z,11Z,14Z)): Endoplasmic Reticulum Membrane <=> Mitochondrial Inner Membrane
PS(i-17:0/20:4(8Z,11Z,14Z,17Z)): Endoplasmic Reticulum Membrane => Mitochondrial Inner Membrane
PE(i-17:0/20:4(8Z,11Z,14Z,17Z)): Endoplasmic Reticulum Membrane <=> Mitochondrial Inner Membrane
PS(i-17:0/20:5(5Z,8Z,11Z,14Z,17Z)): Endoplasmic Reticulum Membrane => Mitochondrial Inner Membrane
PE(i-17:0/20:5(5Z,8Z,11Z,14Z,17Z)): Endoplasmic Reticulum Membrane <=> Mitochondrial Inner Membrane
PS(18:0/18:0): Endoplasmic Reticulum Membrane => Mitochondrial Inner Membrane
PE(18:0/18:0): Endoplasmic Reticulum Membrane <=> Mitochondrial Inner Membrane
PS(18:0/18:1(9Z)): Endoplasmic Reticulum Membrane => Mitochondrial Inner Membrane
PE(18:0/18:1(9Z)): Endoplasmic Reticulum Membrane <=> Mitochondrial Inner Membrane
PS(18:0/18:1(11Z)): Endoplasmic Reticulum Membrane => Mitochondrial Inner Membrane
PE(18:0/18:1(11Z)): Endoplasmic Reticulum Membrane <=> Mitochondrial Inner Membrane
PS(18:0/18:2(9Z,12Z)): Endoplasmic Reticulum Membrane => Mitochondrial Inner Membrane
PE(18:0/18:2(9Z,12Z)): Endoplasmic Reticulum Membrane <=> Mitochondrial Inner Membrane
PS(18:0/18:3(6Z,9Z,12Z)): Endoplasmic Reticulum Membrane => Mitochondrial Inner Membrane
PE(18:0/18:3(6Z,9Z,12Z)): Endoplasmic Reticulum Membrane <=> Mitochondrial Inner Membrane
PS(18:0/18:3(9Z,12Z,15Z)): Endoplasmic Reticulum Membrane => Mitochondrial Inner Membrane
PE(18:0/18:3(9Z,12Z,15Z)): Endoplasmic Reticulum Membrane <=> Mitochondrial Inner Membrane
PS(18:0/20:0): Endoplasmic Reticulum Membrane => Mitochondrial Inner Membrane
PE(18:0/20:0): Endoplasmic Reticulum Membrane <=> Mitochondrial Inner Membrane
PS(18:0/20:3(5Z,8Z,11Z)): Endoplasmic Reticulum Membrane => Mitochondrial Inner Membrane
PE(18:0/20:3(5Z,8Z,11Z)): Endoplasmic Reticulum Membrane <=> Mitochondrial Inner Membrane
PS(18:0/20:3(8Z,11Z,14Z)): Endoplasmic Reticulum Membrane => Mitochondrial Inner Membrane
PE(18:0/20:3(8Z,11Z,14Z)): Endoplasmic Reticulum Membrane <=> Mitochondrial Inner Membrane
PS(18:0/20:4(5Z,8Z,11Z,14Z)): Endoplasmic Reticulum Membrane => Mitochondrial Inner Membrane
PE(18:0/20:4(5Z,8Z,11Z,14Z)): Endoplasmic Reticulum Membrane <=> Mitochondrial Inner Membrane
PS(18:0/20:4(8Z,11Z,14Z,17Z)): Endoplasmic Reticulum Membrane => Mitochondrial Inner Membrane
PE(18:0/20:4(8Z,11Z,14Z,17Z)): Endoplasmic Reticulum Membrane <=> Mitochondrial Inner Membrane
PS(18:0/20:5(5Z,8Z,11Z,14Z,17Z)): Endoplasmic Reticulum Membrane => Mitochondrial Inner Membrane
PE(18:0/20:5(5Z,8Z,11Z,14Z,17Z)): Endoplasmic Reticulum Membrane <=> Mitochondrial Inner Membrane
PS(18:1(9Z)/18:1(9Z)): Endoplasmic Reticulum Membrane => Mitochondrial Inner Membrane
PE(18:1(9Z)/18:1(9Z)): Endoplasmic Reticulum Membrane <=> Mitochondrial Inner Membrane
PS(18:1(9Z)/18:1(11Z)): Endoplasmic Reticulum Membrane => Mitochondrial Inner Membrane
PE(18:1(9Z)/18:1(11Z)): Endoplasmic Reticulum Membrane <=> Mitochondrial Inner Membrane
PS(18:1(9Z)/18:2(9Z,12Z)): Endoplasmic Reticulum Membrane => Mitochondrial Inner Membrane
PE(18:1(9Z)/18:2(9Z,12Z)): Endoplasmic Reticulum Membrane <=> Mitochondrial Inner Membrane
PS(18:1(9Z)/18:3(6Z,9Z,12Z)): Endoplasmic Reticulum Membrane => Mitochondrial Inner Membrane
PE(18:1(9Z)/18:3(6Z,9Z,12Z)): Endoplasmic Reticulum Membrane <=> Mitochondrial Inner Membrane
PS(18:1(9Z)/18:3(9Z,12Z,15Z)): Endoplasmic Reticulum Membrane => Mitochondrial Inner Membrane
PE(18:1(9Z)/18:3(9Z,12Z,15Z)): Endoplasmic Reticulum Membrane <=> Mitochondrial Inner Membrane
PS(18:1(9Z)/20:0): Endoplasmic Reticulum Membrane => Mitochondrial Inner Membrane
PE(18:1(9Z)/20:0): Endoplasmic Reticulum Membrane <=> Mitochondrial Inner Membrane
PS(18:1(9Z)/20:3(5Z,8Z,11Z)): Endoplasmic Reticulum Membrane => Mitochondrial Inner Membrane
PE(18:1(9Z)/20:3(5Z,8Z,11Z)): Endoplasmic Reticulum Membrane <=> Mitochondrial Inner Membrane
PS(18:1(9Z)/20:3(8Z,11Z,14Z)): Endoplasmic Reticulum Membrane => Mitochondrial Inner Membrane
PE(18:1(9Z)/20:3(8Z,11Z,14Z)): Endoplasmic Reticulum Membrane <=> Mitochondrial Inner Membrane
PS(18:1(9Z)/20:4(5Z,8Z,11Z,14Z)): Endoplasmic Reticulum Membrane => Mitochondrial Inner Membrane
PE(18:1(9Z)/20:4(5Z,8Z,11Z,14Z)): Endoplasmic Reticulum Membrane <=> Mitochondrial Inner Membrane
PS(18:1(9Z)/20:4(8Z,11Z,14Z,17Z)): Endoplasmic Reticulum Membrane => Mitochondrial Inner Membrane
PE(18:1(9Z)/20:4(8Z,11Z,14Z,17Z)): Endoplasmic Reticulum Membrane <=> Mitochondrial Inner Membrane
PS(18:1(9Z)/20:5(5Z,8Z,11Z,14Z,17Z)): Endoplasmic Reticulum Membrane => Mitochondrial Inner Membrane
PE(18:1(9Z)/20:5(5Z,8Z,11Z,14Z,17Z)): Endoplasmic Reticulum Membrane <=> Mitochondrial Inner Membrane
PS(18:1(11Z)/18:1(11Z)): Endoplasmic Reticulum Membrane => Mitochondrial Inner Membrane
PE(18:1(11Z)/18:1(11Z)): Endoplasmic Reticulum Membrane <=> Mitochondrial Inner Membrane
PS(18:1(11Z)/18:2(9Z,12Z)): Endoplasmic Reticulum Membrane => Mitochondrial Inner Membrane
PE(18:1(11Z)/18:2(9Z,12Z)): Endoplasmic Reticulum Membrane <=> Mitochondrial Inner Membrane
PS(18:1(11Z)/18:3(6Z,9Z,12Z)): Endoplasmic Reticulum Membrane => Mitochondrial Inner Membrane
PE(18:1(11Z)/18:3(6Z,9Z,12Z)): Endoplasmic Reticulum Membrane <=> Mitochondrial Inner Membrane
PS(18:1(11Z)/18:3(9Z,12Z,15Z)): Endoplasmic Reticulum Membrane => Mitochondrial Inner Membrane
PE(18:1(11Z)/18:3(9Z,12Z,15Z)): Endoplasmic Reticulum Membrane <=> Mitochondrial Inner Membrane
PS(18:1(11Z)/20:0): Endoplasmic Reticulum Membrane => Mitochondrial Inner Membrane
PE(18:1(11Z)/20:0): Endoplasmic Reticulum Membrane <=> Mitochondrial Inner Membrane
PS(18:1(11Z)/20:3(5Z,8Z,11Z)): Endoplasmic Reticulum Membrane => Mitochondrial Inner Membrane
PE(18:1(11Z)/20:3(5Z,8Z,11Z)): Endoplasmic Reticulum Membrane <=> Mitochondrial Inner Membrane
PS(18:1(11Z)/20:3(8Z,11Z,14Z)): Endoplasmic Reticulum Membrane => Mitochondrial Inner Membrane
PE(18:1(11Z)/20:3(8Z,11Z,14Z)): Endoplasmic Reticulum Membrane <=> Mitochondrial Inner Membrane
PS(18:1(11Z)/20:4(5Z,8Z,11Z,14Z)): Endoplasmic Reticulum Membrane => Mitochondrial Inner Membrane
PE(18:1(11Z)/20:4(5Z,8Z,11Z,14Z)): Endoplasmic Reticulum Membrane <=> Mitochondrial Inner Membrane
PS(18:1(11Z)/20:4(8Z,11Z,14Z,17Z)): Endoplasmic Reticulum Membrane => Mitochondrial Inner Membrane
PE(18:1(11Z)/20:4(8Z,11Z,14Z,17Z)): Endoplasmic Reticulum Membrane <=> Mitochondrial Inner Membrane
PS(18:1(11Z)/20:5(5Z,8Z,11Z,14Z,17Z)): Endoplasmic Reticulum Membrane => Mitochondrial Inner Membrane
PE(18:1(11Z)/20:5(5Z,8Z,11Z,14Z,17Z)): Endoplasmic Reticulum Membrane <=> Mitochondrial Inner Membrane
PS(18:2(9Z,12Z)/18:2(9Z,12Z)): Endoplasmic Reticulum Membrane => Mitochondrial Inner Membrane
PE(18:2(9Z,12Z)/18:2(9Z,12Z)): Endoplasmic Reticulum Membrane <=> Mitochondrial Inner Membrane
PS(18:2(9Z,12Z)/18:3(6Z,9Z,12Z)): Endoplasmic Reticulum Membrane => Mitochondrial Inner Membrane
PE(18:2(9Z,12Z)/18:3(6Z,9Z,12Z)): Endoplasmic Reticulum Membrane <=> Mitochondrial Inner Membrane
PS(18:2(9Z,12Z)/18:3(9Z,12Z,15Z)): Endoplasmic Reticulum Membrane => Mitochondrial Inner Membrane
PE(18:2(9Z,12Z)/18:3(9Z,12Z,15Z)): Endoplasmic Reticulum Membrane <=> Mitochondrial Inner Membrane
PS(18:2(9Z,12Z)/20:0): Endoplasmic Reticulum Membrane => Mitochondrial Inner Membrane
PE(18:2(9Z,12Z)/20:0): Endoplasmic Reticulum Membrane <=> Mitochondrial Inner Membrane
PS(18:2(9Z,12Z)/20:3(5Z,8Z,11Z)): Endoplasmic Reticulum Membrane => Mitochondrial Inner Membrane
PE(18:2(9Z,12Z)/20:3(5Z,8Z,11Z)): Endoplasmic Reticulum Membrane <=> Mitochondrial Inner Membrane
PS(18:2(9Z,12Z)/20:3(8Z,11Z,14Z)): Endoplasmic Reticulum Membrane => Mitochondrial Inner Membrane
PE(18:2(9Z,12Z)/20:3(8Z,11Z,14Z)): Endoplasmic Reticulum Membrane <=> Mitochondrial Inner Membrane
PS(18:2(9Z,12Z)/20:4(5Z,8Z,11Z,14Z)): Endoplasmic Reticulum Membrane => Mitochondrial Inner Membrane
PE(18:2(9Z,12Z)/20:4(5Z,8Z,11Z,14Z)): Endoplasmic Reticulum Membrane <=> Mitochondrial Inner Membrane
PS(18:2(9Z,12Z)/20:4(8Z,11Z,14Z,17Z)): Endoplasmic Reticulum Membrane => Mitochondrial Inner Membrane
PE(18:2(9Z,12Z)/20:4(8Z,11Z,14Z,17Z)): Endoplasmic Reticulum Membrane <=> Mitochondrial Inner Membrane